1,2-dioctanoylglycerol
Bombyx mori, Comparative Toxicogenomics Database, MeSH C044295

Effects on cell and tissue processes:
- 1,2-dioctanoylglycerol results in increased transmission of nerve impulse, in Olfactory Receptor Neurons (PMID 12052780)
